# SCO4158 - Streptomycetaceae

Organism: Streptomycetaceae
Source: RegPrecise 3
Regulator type: Transcription factor
Regulation mode: repressor
Genomes: Streptomyces coelicolor A3(2) (5 genes); Streptomyces avermitilis MA-4680 (5 genes); Streptomyces griseus subsp. griseus NBRC 13350 (5 genes); Streptomyces scabiei 87.22 (5 genes)
Most common sites: GGTCTACGCGCGGAGATA, CATCTACGCGCGTAGGCC, CTGCTACGCGCGTAGATA, GGTCTACGCGCGGAGATG, CATCTACGCGCGTAGCCG, CCGCTACGCGCGTAGATA

Regulated gene orthologs, most conserved first:
- pnp (Purine nucleoside phosphorylase (EC 2.4.2.1)): 4 of 4 genomes (SCO4917, SAV_3342, SGR_2626, SCAB_34681)
- deoC (Deoxyribose-phosphate aldolase (EC 4.1.2.4)): 4 of 4 genomes (SCO4914, SAV_3346, SGR_2629, SCAB_34741)
- aldH1 (Aldehyde dehydrogenase (EC 1.2.1.3)): 4 of 4 genomes (SCO4913, SAV_3347, SGR_2630, SCAB_34751)
- aldH2 (Aldehyde dehydrogenase (EC 1.2.1.3)): 4 of 4 genomes (SCO4912, SAV_3348, SGR_2631, SCAB_34761)
- guaT (Guanine-hypoxanthine permease): 4 of 4 genomes (SCO4334, SAV_3897, SGR_3165, SCAB_50961)

Biological process: Nucleoside utilization
Regulator family: LacI
